Reaction: L-Arginine <-> L-Arginine (SABIO-RK)

Arabidopsis thaliana: enzyme, BAC1 (Q84UC7). Source: Identification of a mitochondrial transporter for basic amino acids in Arabidopsis thaliana by functional reconstitution into liposomes and complementation in yeast (PMID 12631327).
  - L-Arginine => L-Arginine; rate law Michaelis-Menten; recombinant; pH 6.5, 25 °C; Vmax 8e-07 ± 2e-07 mol s^-1 g^-1, concentration(L-Arginine) 5e-05 to 0.00045 M, Km(L-Arginine) 0.00019 ± 5e-05 M
Arabidopsis thaliana:
  - L-Arginine => L-Arginine; recombinant; pH 8, 25 °C; Km(L-Arginine) 0.00016 ± 2e-05 M, Vmax 6.333e-07 ± 1.333e-07 mol s^-1 g^-1, concentration(L-Arginine) 0 to 0.0001 M
  - L-Arginine => L-Arginine; recombinant; pH 8, 25 °C; concentration(L-Arginine) 0 to 0.0001 M, Vmax 8e-07 ± 2e-07 mol s^-1 g^-1, Km(L-Arginine) 0.00019 ± 5e-05 M
Gallus gallus: enzyme, SLC7A2 (B3TP03). Source: Functional characterization of the chicken cationic amino acid transporter-2 isoforms (PMID 20399881).
  - L-Arginine => L-Arginine; rate law Michaelis-Menten; recombinant; pH 7.5, 37 °C; concentration(L-Arginine) 5e-05 to 0.02 M, Vmax 1.912e-10 ± 2.263e-11 mol s^-1 g^-1, Km(L-Arginine) 0.00652 ± 0.001876 M
Homo sapiens: enzyme, SLC3A2 (P08195). Source: Identification and characterization of a membrane protein (y+L amino acid transporter-1) that associates with 4F2hc to encode the amino acid transport activity y+L. A candidate gene for lysinuric protein intolerance (PMID 9829974).
  - L-Arginine => L-Arginine; recombinant; Km(L-Arginine) 5.5e-05 ± 1.5e-05 M, concentration(L-Arginine) 5e-05 M
Homo sapiens: enzyme, Slc3a2 (Q794F9), SLC7A6 (Q92536). Source: The heterodimeric amino acid transporter 4F2hc/y+LAT2 mediates arginine efflux in exchange with glutamine (PMID 10903140).
  - L-Arginine => L-Arginine; cofactor Na+; recombinant; pH 7.4; Vmax 2.483e-13 ± 1.667e-14 mol/s, Km(L-Arginine) 0.00012 ± 3.5e-05 M, concentration(Na+) 0.096 M
  - L-Arginine => L-Arginine; recombinant; pH 7.4; Km(L-Arginine) 0.000138 ± 2.3e-05 M, Vmax 3.2e-13 ± 1.333e-14 mol/s
Homo sapiens: enzyme, SLC7A7 (Q9UM01), SLC3A2 (P08195). Source: Identification and characterization of a membrane protein (y+L amino acid transporter-1) that associates with 4F2hc to encode the amino acid transport activity y+L. A candidate gene for lysinuric protein intolerance (PMID 9829974).
  - L-Arginine => L-Arginine; recombinant; concentration(L-Arginine) 5e-05 M, Km(L-Arginine) 4.5e-05 ± 1.8e-05 M
Mus musculus: enzyme, Slc7a7 (Q9Z1K8). Source: Amino acid transport of y+L-type by heterodimers of 4F2hc/CD98 and members of the glycoprotein-associated amino acid transporter family (PMID 9878049).
  - L-Arginine => L-Arginine; rate law Michaelis-Menten; recombinant; pH 7.4, 22 °C; concentration(L-Arginine) 3.16e-07 to 0.00316 M, Km(L-Arginine) 9.15e-05 M
  - L-Arginine => L-Arginine; rate law Michaelis-Menten; recombinant; pH 7.4, 22 °C; concentration(L-Arginine) 3.16e-07 to 0.00316 M, Km(L-Arginine) 0.0003408 M
Rattus norvegicus: enzyme. Source: In rat alveolar macrophages lipopolysaccharides exert divergent effects on the transport of the cationic amino acids L-arginine and L-ornithine (PMID 10882037).
  - L-Arginine => L-Arginine; tissue alveolar macrophage; inhibited by L-Ornithine; concentration(L-Arginine) 1e-07 M, EC50(L-Ornithine) 0.000117 M
  - L-Arginine => L-Arginine; tissue alveolar macrophage; inhibited by L-Ornithine; concentration(L-Arginine) 0.0001 M, EC50(L-Ornithine) 0.000562 M
  - L-Arginine => L-Arginine; tissue alveolar macrophage; inhibited by L-Lysine; concentration(L-Arginine) 1e-07 M, EC50(L-Lysine) 0.000233 M
  - L-Arginine => L-Arginine; tissue alveolar macrophage; inhibited by L-Lysine; concentration(L-Arginine) 0.0001 M, EC50(L-Lysine) 0.000549 M
  - L-Arginine => L-Arginine; tissue alveolar macrophage; rate law Michaelis-Menten; pH 7.4, 37 °C; Km(L-Arginine) 2.1e-05 M, Vmax 1.837e-08 mol s^-1 g^-1, concentration(L-Arginine) 0 to 0.003 M
  - L-Arginine => L-Arginine; tissue alveolar macrophage; rate law Michaelis-Menten; pH 7.4, 37 °C; Km(L-Arginine) 0.000114 M, concentration(L-Arginine) 0 to 0.003 M, Vmax 5.562e-08 mol s^-1 g^-1
  - L-Arginine => L-Arginine; tissue alveolar macrophage; activated by Lipopolysaccharide; rate law Michaelis-Menten; pH 7.4, 37 °C; Vmax 3.35e-08 mol s^-1 g^-1, concentration(L-Arginine) 0 to 0.003 M, Km(L-Arginine) 1.7e-05 M, concentration(Lipopolysaccharide) 0.001 mg/ml
  - L-Arginine => L-Arginine; tissue alveolar macrophage; activated by Lipopolysaccharide; rate law Michaelis-Menten; pH 7.4, 37 °C; concentration(L-Arginine) 0 to 0.003 M, concentration(Lipopolysaccharide) 0.001 mg/ml, Vmax 9.255e-08 mol s^-1 g^-1, Km(L-Arginine) 6.3e-05 M
  - L-Arginine => L-Arginine; tissue alveolar macrophage; activated by Lipopolysaccharide; inhibited by Nitrite; concentration(L-Arginine) 0.0001 M, EC50(Nitrite) 3e-05 M, concentration(Lipopolysaccharide) 0.001 mg/ml